Trigalactosyl-diacylglycerol + UDP <=> Digalactosyl-diacylglycerol + UDP-alpha-D-galactose
KEGG reaction R05080

[Equation]
Trigalactosyl-diacylglycerol + UDP <=> Digalactosyl-diacylglycerol + UDP-alpha-D-galactose

[Compounds]
UDP (C00015, C9H14N2O12P2)
UDP-alpha-D-galactose (C00052, C15H24N2O17P2)
Trigalactosyl-diacylglycerol (C06036, C23H36O20R2)
Digalactosyl-diacylglycerol (C06037, C17H26O15R2)

[Substrate-product pairs]
UDP / UDP-alpha-D-galactose (RC00005)
Trigalactosyl-diacylglycerol / Digalactosyl-diacylglycerol (RC00059)
